Causal activity model. Organism: Danio rerio.

1. activity of pcmt1 [PMID 33552132]
   is causally upstream of or within regulation of calcium-mediated signaling [PMID 33552132]

2. activity of pcmtl [PMID 33552132]
   is causally upstream of or within regulation of calcium-mediated signaling [PMID 33552132]

Gene products: pcmt1, pcmtl

Model: calcium signaling in brain enabled by pcmt and pcmtl (D.rerio)